Caption: All the enzymes for which a catalytic activity has been identified are labeled in red, whereas the putative β-oxidation enzymes are labeled in magenta. The carbon atoms derived from the ring nucleus are converted to CO2 via the tricarboxylic acid cycle (TCA), whereas the propionyl-CoA produced from the degradation of the side-chain is assimilated into mycobacterial lipids, including the virulence factor PDIM. The enzymes and the cholesterol metabolites are described in the text. The methylmalonyl pathway enzymes include a propionyl-CoA carboxylase (PCC) and a vitamin B12-dependent methylmalonyl-CoA mutase (MCM). The fate of DOHNAA is still unknown.
Paper: Cholesterol catabolism as a therapeutic target in Mycobacterium tuberculosis. Hugues Ouellet, et al. Trends Microbiol. ;19(11):530-539. PMC3205253, F3
Pathway figure: Cholesterol catabolism as a therapeutic target in Mycobacterium tuberculosis
